ibipinabant
organism not stated, Comparative Toxicogenomics Database, MeSH C569626

Interactions in context:
- ibipinabant binds to and results in decreased activity of CNR1 protein (PMID 22821849)
